Pathway: 7-cyano-7-deazaguanine biosynthesis
Organism: Porphyromonas gingivalis (strain ATCC BAA-308 / W83)

Class: Purine metabolism

Member: 7-cyano-7-deazaguanine synthase, gene queC (PG_1310), UniProt Q7MV08, EC 6.3.4.20
  7-carboxy-7-carbaguanine + NH4(+) + 2 ATP => 7-cyano-7-carbaguanine + 2 AMP + 2 diphosphate + 2 H(+) [RHEA:27982]
  7-carboxy-7-carbaguanine + ATP + H(+) => 7-carboxyadenylyl-7-carbaguanine + diphosphate [RHEA:85175]
  7-carboxyadenylyl-7-carbaguanine + NH4(+) => 7-amido-7-carbaguanine + AMP + 2 H(+) [RHEA:85179]
  7-amido-7-carbaguanine + ATP => 7-iminomethyladenylyl-7-carbaguanine + diphosphate [RHEA:85183]
  7-iminomethyladenylyl-7-carbaguanine => 7-cyano-7-carbaguanine + AMP + H(+) [RHEA:85187]
  Cofactors: Zn(2+)
  Function: Catalyzes the ATP-dependent conversion of 7-carboxy-7-deazaguanine (CDG) to 7-cyano-7-deazaguanine (preQ(0)).
  Evidence for the pathway: by sequence model
